4-hydroxy-3-[(2R,6E,8E)-2-methyldeca-6,8-dienoyl]-5-phenyl-1H-pyridin-2-one (cpd47593) in ModelSEED biochemistry

formula C22H24NO3, charge -1, mass 351.444; SMILES C/C=C/C=C/CCC[C@@H](C)C(=O)c1c(O)[n-]cc(-c2ccccc2)c1=O; InChIKey QXCDNCQPWKOQSB-CJWQODIFSA-M

MetaCyc CPD-25620

Formed in:
- O2 + Reduced flavin + 5-benzyl-4-hydroxy-3-[(2R,6E,8E)-2-methyldeca-6,8-dienoyl]-1,5-dihydropyrrol-2-one <=> 2 H2O + H+ + Flavin + 4-hydroxy-3-[(2R,6E,8E)-2-methyldeca-6,8-dienoyl]-5-phenyl-1H-pyridin-2-one (rxn58470)
- NADP + pre-leporin C <=> NADPH + 2 H+ + 4-hydroxy-3-[(2R,6E,8E)-2-methyldeca-6,8-dienoyl]-5-phenyl-1H-pyridin-2-one (rxn59871)